PPM1J (Homo sapiens): relations recorded in Comparative Toxicogenomics Database
This database curates links between chemicals and genes. Its gene-to-gene pairs are inferred by rule, often only because both genes are linked to the same chemical, so the cited papers may not show a direct effect.

PPM1J has its expression controlled by CYP3A4 [PMID 33884520]; NOG [PMID 27188386].
PPM1J is affected by 17alpha-ethynylestradiol [PMID 18936297]; 17beta-estradiol [PMID 23019147]; FR900359 [PMID 37730182]; O-methyleugenol [PMID 32234424]; Selenium [PMID 19244175]; Vitamin E [PMID 19244175]; aflatoxin B1 [PMID 22100608, 23630614, 25378103, 27153756]; aldehyde [PMID 25014914]; benzo[a]pyrene [PMID 32234424]; birabresib [PMID 35486664]; butanal [PMID 26079696]; carbamazepine [PMID 25979313]; cisplatin [PMID 27392435]; diazinon [PMID 22964155]; dorsomorphin [PMID 27188386]; entinostat [PMID 26272509, 27188386]; genistein [PMID 23019147]; lead(0) [PMID 28903495]; panobinostat [PMID 26272509, 27188386]; paracetamol [PMID 29067470, 33387578]; pentanal [PMID 26079696]; propanal [PMID 26079696]; trichostatin A [PMID 28542535]; triclosan [PMID 30510588]; valproic acid [PMID 19101580, 21427059, 23179753, 24383497, 25979313, 26272509 and 3 more].